A KEGG ortholog group

## Pathways
Cushing syndrome (map04934)
Transcriptional misregulation in cancer (map05202)

## Diseases
Adrenal carcinoma (H00033)
Carcinoid (H00034)
Pancreatic neuroendocrine tumor (H00045)
Primary hyperparathyroidism (H00246)
Multiple endocrine neoplasia syndrome (H00247)
Pituitary adenomas (H01102)
Cushing syndrome (H01431)
Zollinger-Ellison syndrome (H01522)
Medulloblastoma (H01667)
Bilateral macronodular adrenal hyperplasia (H02049)

## Functional classification
KEGG Orthology (KO) > Brite Hierarchies > Protein families: genetic information processing > Chromosome and associated proteins
Chromosome and associated proteins > Eukaryotic type > Histone modification proteins > HMT complexes > MLL-HCF complex

Name of this ortholog: menin
KEGG ortholog K14970
Symbol: MEN1, MNN1

## Genes in model organisms
Homo sapiens (human): MEN1
Mus musculus (house mouse): Men1
Drosophila melanogaster (fruit fly): Mnn1
Rattus norvegicus (rat): Men1
Danio rerio (zebrafish): men1

## References
Wu X and Hua X. Menin, histone h3 methyltransferases, and regulation of cell proliferation: current knowledge and perspective. Curr Mol Med 8:805-15 (2008) doi:10.2174/156652408786733702
Kaji H et al. Inactivation of menin, a Smad3-interacting protein, blocks transforming growth factor type beta signaling. Proc Natl Acad Sci U S A 98:3837-42 (2001) doi:10.1073/pnas.061358098
